SLC7A2 (Homo sapiens): relations recorded in PathBank
Pathway Commons derived these pairs by rule from the database's reactions. Any PMIDs belong to those reactions, and may not test the pair.

SLC7A2 catalyses a step that follows the step catalysed by BTD [PMID 1348489, 7509806, 7534987, 8001986, 8954799, 11342143 and 6 more].
SLC7A2 catalyses a step that precedes the step catalysed by KARS1.